Torsemide Action Pathway
Source: PathBank, through Pathway Commons. Organism: Homo sapiens.
Genes (36): ATP1A1, ATP1A2, ATP1A3, ATP1A4, ATP1B1, ATP1B2, ATP1B3, CLCNKA, CLIC2, FXYD2, HCN4, SCN5A, SCNN1A, SCNN1B, SCNN1D, SCNN1G, SLC12A1, SLC12A3, SLC12A6, SLC14A2, SLC1A1, SLC22A2, SLC22A6, SLC38A4, SLC3A1, SLC3A2, SLC4A1, SLC6A20, SLC7A5, SLC7A6, SLC7A7, SLC7A8, SLC7A9, SNTA1, SNTB1, SNTB2
Small molecules (12): L-alpha-amino acid; L-cysteine; amino acid; chloride; hydrogencarbonate; organic anion; organic cation; potassium(1+); proline; sodium(1+); torasemide; urea
These relations were computed from reaction records, so a cited paper may support only one of the underlying steps.

Binary relations derived from the pathway's reactions:
- Each of ATP1A1, ATP1A2, ATP1A3, ATP1A4, ATP1B1, ATP1B2, ATP1B3 catalyses a step that precedes the step catalysed by SCN5A, SCNN1A, SCNN1B, SCNN1D, SCNN1G [PMID 1309946, 1325650, 2430951, 2477373, 2559024, 2838329 and 51 more]; SLC12A1 [PMID 2430951, 2477373, 2559024, 2838329, 7629105, 8640224 and 17 more]; SLC12A3 [PMID 2430951, 2477373, 2559024, 2838329, 8528245, 8670281 and 16 more]; SLC12A6 [PMID 2430951, 2477373, 2559024, 2838329, 8663127, 8798450 and 20 more]; SLC1A1 [PMID 2430951, 2477373, 2559024, 2838329, 7521911, 7791878 and 22 more]; SLC38A4 [PMID 1348489, 1376926, 7534987, 8833915, 8954799, 9159180 and 12 more]; SLC3A2 [PMID 1348489, 1376926, 2430951, 2477373, 2559024, 2838329 and 31 more]; SLC6A20 [PMID 2430951, 2477373, 2559024, 2838329, 8798450, 8833915 and 16 more]; SLC7A6 [PMID 2430951, 2477373, 2559024, 2838329, 8798450, 8833915 and 16 more]; SLC7A7 [PMID 2430951, 2477373, 2559024, 2838329, 8798450, 8833915 and 19 more]; SNTA1, SNTB1, SNTB2.
- CLCNKA catalyses a step that precedes the step catalysed by SLC12A1 [PMID 1315307, 1321750, 1379744, 1664410, 1849271, 2155780 and 51 more]; SLC12A3 [PMID 1315307, 1321750, 1379744, 1664410, 1849271, 2155780 and 51 more]; SLC6A20.
- CLIC2 catalyses a step that precedes the step catalysed by SLC12A1, SLC12A3, SLC6A20.
- FXYD2 catalyses a step that precedes the step catalysed by SCN5A, SCNN1A, SCNN1B, SCNN1D, SCNN1G [PMID 1309946, 1325650, 2430951, 2477373, 2559024, 2838329 and 51 more]; SLC12A1 [PMID 2430951, 2477373, 2559024, 2838329, 7629105, 8640224 and 11 more]; SLC12A3 [PMID 2430951, 2477373, 2559024, 2838329, 8528245, 8798450 and 11 more]; SLC12A6 [PMID 2430951, 2477373, 2559024, 2838329, 8663127, 8798450 and 13 more]; SLC1A1 [PMID 2430951, 2477373, 2559024, 2838329, 7521911, 7791878 and 18 more]; SLC38A4, SNTA1, SNTB1, SNTB2; SLC3A2, SLC7A7 [PMID 2430951, 2477373, 2559024, 2838329, 8798450, 8918259 and 13 more]; SLC6A20 [PMID 2430951, 2477373, 2559024, 2838329, 8798450, 8918259 and 9 more]; SLC7A6 [PMID 2430951, 2477373, 2559024, 2838329, 8798450, 8918259 and 9 more].
- HCN4 catalyses a step that precedes the step catalysed by SCN5A, SCNN1A, SCNN1B, SCNN1D, SCNN1G, SLC12A3, SLC12A6, SLC1A1, SLC38A4, SLC3A2, SLC6A20, SLC7A6, SLC7A7, SNTA1, SNTB1, SNTB2; SLC12A1 [PMID 7629105, 8640224, 9023774, 9230439, 9355073, 9452476 and 55 more].
- Each of SCN5A, SCNN1A, SCNN1B, SCNN1D, SCNN1G catalyses a step that precedes the step catalysed by ATP1A1, ATP1A2, ATP1A3, ATP1A4, ATP1B1, ATP1B2, ATP1B3, FXYD2 [PMID 1309946, 1325650, 2430951, 2477373, 2559024, 2838329 and 51 more]; HCN4.
- SLC12A1 catalyses a step that precedes the step catalysed by ATP1A1, ATP1A2, ATP1A3, ATP1A4, ATP1B1, ATP1B2, ATP1B3 [PMID 2430951, 2477373, 2559024, 2838329, 7629105, 8640224 and 15 more]; CLCNKA [PMID 1315307, 1321750, 1379744, 1664410, 1849271, 2155780 and 49 more]; CLIC2; FXYD2 [PMID 2430951, 2477373, 2559024, 2838329, 7629105, 8640224 and 9 more]; HCN4 [PMID 7629105, 8640224, 9023774, 9230439, 9452476, 9831708 and 53 more]; SLC12A6 [PMID 7629105, 8640224, 8663127, 10187864, 10347194, 10600773 and 7 more].
- SLC12A3 catalyses a step that precedes the step catalysed by ATP1A1, ATP1A2, ATP1A3, ATP1A4, ATP1B1, ATP1B2, ATP1B3 [PMID 2430951, 2477373, 2559024, 2838329, 8528245, 8670281 and 14 more]; CLCNKA [PMID 1315307, 1321750, 1379744, 1664410, 1849271, 2155780 and 49 more]; CLIC2, HCN4; FXYD2 [PMID 2430951, 2477373, 2559024, 2838329, 8528245, 8798450 and 9 more]; SLC12A6 [PMID 8528245, 8663127, 8670281, 8812482, 10187864, 10347194 and 7 more].
- SLC12A6 catalyses a step that precedes the step catalysed by ATP1A1, ATP1A2, ATP1A3, ATP1A4, ATP1B1, ATP1B2, ATP1B3 [PMID 2430951, 2477373, 2559024, 2838329, 8663127, 8798450 and 19 more]; FXYD2 [PMID 2430951, 2477373, 2559024, 2838329, 8663127, 8798450 and 12 more]; HCN4; SLC12A1 [PMID 7629105, 8640224, 8663127, 9355073, 9585600, 10187864 and 8 more]; SLC12A3 [PMID 8528245, 8663127, 8670281, 8812482, 10187864, 10347194 and 8 more]; SLC6A20 [PMID 8663127, 10187864, 10347194, 10600773, 12657561, 12739168 and 6 more].
- SLC1A1 catalyses a step that precedes the step catalysed by ATP1A1, ATP1A2, ATP1A3, ATP1A4, ATP1B1, ATP1B2, ATP1B3 [PMID 2430951, 2477373, 2559024, 2838329, 7521911, 7791878 and 19 more]; FXYD2 [PMID 2430951, 2477373, 2559024, 2838329, 7521911, 7791878 and 15 more]; HCN4.
- SLC38A4 catalyses a step that precedes the step catalysed by ATP1A1, ATP1A2, ATP1A3, ATP1A4, ATP1B1, ATP1B2, ATP1B3 [PMID 1348489, 1376926, 7534987, 8833915, 8954799, 9159180 and 12 more]; FXYD2, HCN4.
- SLC3A2 catalyses a step that precedes the step catalysed by ATP1A1, ATP1A2, ATP1A3, ATP1A4, ATP1B1, ATP1B2, ATP1B3 [PMID 1348489, 1376926, 2430951, 2477373, 2559024, 2838329 and 27 more]; FXYD2 [PMID 2430951, 2477373, 2559024, 2838329, 8798450, 8918259 and 9 more]; HCN4.
- SLC6A20 catalyses a step that precedes the step catalysed by ATP1A1, ATP1A2, ATP1A3, ATP1A4, ATP1B1, ATP1B2, ATP1B3 [PMID 2430951, 2477373, 2559024, 2838329, 8798450, 8833915 and 15 more]; CLCNKA, CLIC2, HCN4; FXYD2 [PMID 2430951, 2477373, 2559024, 2838329, 8798450, 8918259 and 8 more]; SLC12A6 [PMID 8663127, 10187864, 10347194, 10600773, 12657561, 12739168 and 6 more].
- SLC7A6 catalyses a step that precedes the step catalysed by ATP1A1, ATP1A2, ATP1A3, ATP1A4, ATP1B1, ATP1B2, ATP1B3 [PMID 2430951, 2477373, 2559024, 2838329, 8798450, 8833915 and 16 more]; FXYD2 [PMID 2430951, 2477373, 2559024, 2838329, 8798450, 8918259 and 9 more]; HCN4.
- SLC7A7 catalyses a step that precedes the step catalysed by ATP1A1, ATP1A2, ATP1A3, ATP1A4, ATP1B1, ATP1B2, ATP1B3 [PMID 2430951, 2477373, 2559024, 2838329, 8798450, 8833915 and 15 more]; FXYD2 [PMID 2430951, 2477373, 2559024, 2838329, 8798450, 8918259 and 9 more]; HCN4.
- Each of SNTA1, SNTB1, SNTB2 catalyses a step that precedes the step catalysed by ATP1A1, ATP1A2, ATP1A3, ATP1A4, ATP1B1, ATP1B2, ATP1B3, FXYD2, HCN4.
- Each of ATP1A1, ATP1A2, ATP1A3, ATP1A4, ATP1B1, ATP1B2, ATP1B3 controls transport of the chemical sodium(1+) [PMID 2430951, 2477373, 2559024, 2838329, 8798450, 8918259 and 7 more]; potassium(1+) [PMID 2430951, 2477373, 2559024, 2838329, 8798450, 8833915 and 10 more].
- CLCNKA controls transport of the chemical chloride [PMID 1315307, 1321750, 1379744, 1664410, 1849271, 2155780 and 47 more].
- CLIC2 controls transport of the chemical chloride.
- FXYD2 controls transport of the chemical potassium(1+), sodium(1+) [PMID 2430951, 2477373, 2559024, 2838329, 8798450, 8918259 and 7 more].
- HCN4 controls transport of the chemical sodium(1+); potassium(1+) [PMID 9023774, 9230439, 9452476, 9831708, 10025409, 10219239 and 51 more].
- Each of SCN5A, SCNN1A, SCNN1B, SCNN1D, SCNN1G controls transport of the chemical sodium(1+) [PMID 1309946, 1325650, 7720699, 8626462, 8987816, 9037075 and 38 more].
- SLC12A1 controls transport of the chemical chloride, potassium(1+) [PMID 7629105, 8640224, 10617769, 12657561, 12739168]; sodium(1+) [PMID 7629105, 8640224].
- SLC12A3 controls transport of the chemical chloride [PMID 8528245, 8670281, 8812482, 12739168]; sodium(1+) [PMID 8528245, 8812482].
- SLC12A6 controls transport of the chemical chloride, potassium(1+) [PMID 8663127, 10187864, 10347194, 10600773, 12106695, 12368912 and 3 more].
- SLC14A2 controls transport of the chemical urea [PMID 2490366, 7989337, 8063771, 8559252, 8647271, 8806637 and 14 more].
- SLC1A1 controls transport of the chemical L-alpha-amino acid; sodium(1+) [PMID 7521911, 7791878, 7859077, 7914198, 9108121, 11242046 and 2 more].
- SLC22A2 controls transport of the chemical organic cation.
- SLC22A6 controls transport of the chemical organic anion, torasemide.
- SLC38A4 controls transport of the chemical L-alpha-amino acid, sodium(1+).
- Each of SLC3A1, SLC7A9 controls transport of the chemical L-cysteine.
- SLC3A2 controls transport of the chemical L-alpha-amino acid, amino acid; sodium(1+) [PMID 9878049, 10903140].
- SLC4A1 controls transport of the chemical hydrogencarbonate [PMID 2594752, 3015590, 7506871, 7530501, 7683425, 7923606 and 11 more].
- SLC6A20 controls transport of the chemical chloride [PMID 15632147, 18195088, 18400692, 19184091, 19657969]; proline; sodium(1+) [PMID 15632147].
- Each of SLC7A5, SLC7A8 controls transport of the chemical amino acid.
- Each of SLC7A6, SLC7A7 controls transport of the chemical L-alpha-amino acid; sodium(1+) [PMID 9878049, 10903140].
- Each of SNTA1, SNTB1, SNTB2 controls transport of the chemical sodium(1+).
- Found in complexes with one another: ATP1A1, ATP1A2, ATP1A3, ATP1A4, ATP1B1, ATP1B2, ATP1B3, FXYD2 [PMID 14681455, 18075585, 19542013, 21228272, 25772291, 35803952 and 1 more].
- Found in complexes with one another: SLC3A2, SLC7A5 [PMID 9751058, 14681455, 30867591, 33758168].
- Found in complexes with one another: SLC3A2, SLC7A6 [PMID 10903140, 11311135, 14681455, 23940088, 36830670].
- Found in complexes with one another: SLC3A2, SLC7A7 [PMID 9878049, 11311135, 14681455, 23940088, 36830670].
- Found in complexes with one another: SLC3A2, SLC7A8 [PMID 11507094, 14681455, 33758168, 36310334].
- Found in complexes with one another: SCNN1A, SCNN1B, SCNN1D, SCNN1G [PMID 7499195, 12136275, 14681455, 15821171, 16423824, 21775436 and 1 more].
- Found in complexes with one another: SLC3A1, SLC7A9 [PMID 14681455, 32494597, 32817565].